1,2-di-(9Z-octadecenoyl)-sn-glycero-3-phosphoethanolamine + 1,2-di-(9Z-octadecenoyl)-sn-glycerol = 1-(9Z-octadecenoyl)-sn-glycero-3-phosphoethanolamine + 1,2,3-tri-(9Z-octadecenoyl)-glycerol
Rhea reaction RHEA:44232

Left side:
- 1,2-di-(9Z-octadecenoyl)-sn-glycero-3-phosphoethanolamine [1,2-dioleoyl-sn-glycero-3-phosphoethanolamine zwitterion]: CHEBI:74986; formula C41H78NO8P, charge 0; SMILES CCCCCCCC/C=C\CCCCCCCC(=O)OC[C@H](COP(=O)([O-])OCC[NH3+])OC(=O)CCCCCCC/C=C\CCCCCCCC
- 1,2-di-(9Z-octadecenoyl)-sn-glycerol [1,2-dioleoyl-sn-glycerol]: CHEBI:52333; formula C39H72O5, charge 0; SMILES CCCCCCCC/C=C\CCCCCCCC(=O)OC[C@H](CO)OC(=O)CCCCCCC/C=C\CCCCCCCC
Right side:
- 1-(9Z-octadecenoyl)-sn-glycero-3-phosphoethanolamine [1-oleoyl-sn-glycero-3-phosphoethanolamine zwitterion]: CHEBI:74971; formula C23H46NO7P, charge 0; SMILES CCCCCCCC/C=C\CCCCCCCC(=O)OC[C@@H](O)COP(=O)([O-])OCC[NH3+]
- 1,2,3-tri-(9Z-octadecenoyl)-glycerol [triolein]: CHEBI:53753; formula C57H104O6, charge 0; SMILES CCCCCCCC/C=C\CCCCCCCC(=O)OCC(COC(=O)CCCCCCC/C=C\CCCCCCCC)OC(=O)CCCCCCC/C=C\CCCCCCCC
Reaction SMILES (left to right): CCCCCCCC/C=C\CCCCCCCC(=O)OC[C@H](COP(=O)([O-])OCC[NH3+])OC(=O)CCCCCCC/C=C\CCCCCCCC.CCCCCCCC/C=C\CCCCCCCC(=O)OC[C@H](CO)OC(=O)CCCCCCC/C=C\CCCCCCCC>>CCCCCCCC/C=C\CCCCCCCC(=O)OC[C@@H](O)COP(=O)([O-])OCC[NH3+].CCCCCCCC/C=C\CCCCCCCC(=O)OCC(COC(=O)CCCCCCC/C=C\CCCCCCCC)OC(=O)CCCCCCC/C=C\CCCCCCCC
Status: approved, chemically balanced.

Enzymes curated in Swiss-Prot (1 proteins, 1 organisms):
- Saccharomyces cerevisiae (strain ATCC 204508 / S288c) (Baker's yeast): LRO1, Phospholipid:diacylglycerol acyltransferase (P40345; physiological direction left-to-right; experimental; PMID:10829075, PMID:18037386)

Literature: PMID:18037386
